One subsystem of Parageobacillus thermoglucosidasius NCIMB 11955 genome-scale model (BioModels BIOMD0000001084), a genome-scale metabolic model of Parageobacillus thermoglucosidasius: 71 reactions and 53 genes.

1. ATP:UDP phosphotransferase, EC 2.7.4.6
   UDP + ATP <-> UTP + ADP  (cytosol)
   Genes: RTMO04294 or RTMO05248

2. UTP:cytidine 5-phosphotransferase, EC 2.7.1.48
   Cytidine + UTP -> UDP + CMP  (cytosol)
   Genes: RTMO04933

3. UTP:ammonia ligase (ADP-forming), EC 6.3.4.2
   Ammonium + ATP + UTP -> CTP + 3 H+ + ADP + Orthophosphate  (cytosol)
   Genes: RTMO04823

4. ATP:CDP phosphotransferase, EC 2.7.4.6
   ATP + CDP <-> CTP + H+ + ADP  (cytosol)
   Genes: RTMO04294 or RTMO05248

5. UTP:L-glutamine amido-ligase (ADP-forming), EC 6.3.4.2
   H2O + ATP + L-Glutamine + UTP -> L-Glutamate + CTP + 3 H+ + ADP + Orthophosphate  (cytosol)
   Genes: RTMO04823

6. UTP:uridine 5-phosphotransferase, EC 2.7.1.48
   Uridine + UTP -> UDP + UMP  (cytosol)
   Genes: RTMO04933

7. ATP:UMP phosphotransferase, EC 2.7.4.22, 2.7.4.14
   ATP + UMP <-> UDP + ADP  (cytosol)
   Genes: RTMO01021 or RTMO04555

8. uridine 5-monophosphate phosphohydrolase, EC 3.1.3.5
   H2O + UMP -> Uridine + H+ + Orthophosphate  (cytosol)
   Genes: RTMO03070 or RTMO02081

9. ATP:uridine 5-phosphotransferase, EC 2.7.1.48
   ATP + Uridine -> ADP + UMP  (cytosol)
   Genes: RTMO04933

10. GTP:uridine 5-phosphotransferase, EC 2.7.1.48
   Uridine + GTP -> GDP + UMP  (cytosol)
   Genes: RTMO04933

11. ITP:uridine 5-phosphotransferase, EC 2.7.1.48
   Uridine + ITP -> IDP + UMP  (cytosol)
   Genes: RTMO04933

12. ATP:IDP phosphotransferase, EC 2.7.4.6
   ATP + IDP <-> ITP + ADP  (cytosol)
   Genes: RTMO05248 or RTMO04294

13. ITP:cytidine 5-phosphotransferase, EC 2.7.1.48
   Cytidine + ITP -> CMP + IDP  (cytosol)
   Genes: RTMO04933

14. adenosine 5-monophosphate phosphohydrolase, EC 3.1.3.5
   H2O + AMP -> Adenosine + Orthophosphate  (cytosol)
   Genes: RTMO02081 or RTMO03070

15. ATP:adenosine 5-phosphotransferase, EC 2.7.1.74, 2.7.1.20
   Adenosine + ATP -> AMP + H+ + ADP  (cytosol)
   Genes: RTMO02909

16. Adenosine:phosphate alpha-D-ribosyltransferase, EC 2.4.2.1
   Adenosine + H+ + Orthophosphate <-> Adenine + Ribose 1-phosphate  (cytosol)
   Genes: RTMO00732 or RTMO01098

17. Deoxyadenosine:orthophosphate ribosyltransferase, EC 2.4.2.1
   Deoxyadenosine + H+ + Orthophosphate <-> Adenine + 2-Deoxy-D-ribose  (cytosol)
   Genes: RTMO00732 or RTMO01098

18. Deoxyguanosine:orthophosphate ribosyltransferase, EC 2.4.2.1, 2.4.2.4
   Deoxyguanosine + H+ + Orthophosphate <-> Guanine + 2-Deoxy-D-ribose  (cytosol)
   Genes: RTMO00732 or RTMO01098

19. deoxyuridine:orthophosphate 2-deoxy-D-ribosyltransferase, EC 2.4.2.3, 2.4.2.1, 2.4.2.4, 2.4.2.2
   Deoxyuridine + H+ + Orthophosphate <-> 2-Deoxy-D-ribose + Uracil  (cytosol)
   Genes: RTMO00732 or RTMO01098

20. Deoxyinosine:orthophosphate ribosyltransferase, EC 2.4.2.1, 2.4.2.4
   Deoxyinosine + H+ + Orthophosphate <-> Hypoxanthine + 2-Deoxy-D-ribose  (cytosol)
   Genes: RTMO00732 or RTMO01098

21. UMP:diphosphate phospho-alpha-D-ribosyltransferase, EC 2.4.2.9
   5-Phospho-alpha-D-ribose 1-diphosphate + Uracil -> Pyrophosphate + H+ + UMP  (cytosol)
   Genes: RTMO00190 or RTMO04595

22. 5,6-Dihydrouracil:NADP+ oxidoreductase, EC 1.3.1.2
   NADPH + H+ + Uracil -> 5,6-Dihydrouracil + NADP+  (cytosol)
   Genes: RTMO01370 or RTMO01509 or RTMO01368 or RTMO01510

23. 5,6-Dihydrouracil amidohydrolase, EC 3.5.2.2
   H2O + 5,6-Dihydrouracil <-> 3-Ureidopropionate  (cytosol)
   Genes: RTMO01371

24. N-Carbamoyl-beta-alanine amidohydrolase, EC 3.5.1.6
   H2O + 3-Ureidopropionate + H+ -> Ammonium + CO2 + beta-Alanine  (cytosol)
   Genes: RTMO01367

25. uracil hydro-lyase (adding D-ribose 5-phosphate, EC 4.2.1.70
   D-Ribose 5-phosphate + H+ + Uracil -> Pseudouridine 5'-phosphate + H2O  (cytosol)
   Genes: RTMO04596 or RTMO02707 or RTMO05259 or RTMO03853 or RTMO04542 or RTMO05753 or RTMO01061

26. N-Ribosylnicotinamide:orthophosphate ribosyltransferase, EC 2.4.2.1
   N-Ribosylnicotinamide + Orthophosphate <-> Niacinamide + Ribose 1-phosphate  (cytosol)
   Genes: RTMO00732 or RTMO01098

27. Nicotinate D-ribonucleoside:orthophosphate ribosyltransferase, EC 2.4.2.1
   Nicotinate (nicrns_c) + Orthophosphate <-> Nicotinate (nac_c) + Ribose 1-phosphate  (cytosol)
   Genes: RTMO00732 or RTMO01098

28. Cytidine:orthophosphate alpha-D-ribosyltransferase, EC 2.4.2.2
   Cytosine + Ribose 1-phosphate <-> Cytidine + H+ + Orthophosphate  (cytosol)
   Genes: RTMO01096

29. ATP:cytidine 5-phosphotransferase, EC 2.7.1.48, 2.7.1.213
   ATP + Cytidine -> CMP + ADP  (cytosol)
   Genes: RTMO04933

30. GTP:cytidine 5-phosphotransferase, EC 2.7.1.48, 2.7.1.213
   Cytidine + GTP -> GDP + CMP  (cytosol)
   Genes: RTMO04933

31. Cytidine aminohydrolase, EC 3.5.4.5
   H2O + Cytidine + H+ -> Ammonium + Uridine  (cytosol)
   Genes: RTMO04889

32. Xanthosine:orthophosphate ribosyltransferase, EC 2.4.2.1, 2.4.2.-
   Xanthosine (xtsn_c) + H+ + Orthophosphate <-> Xanthine + Ribose 1-phosphate  (cytosol)
   Genes: RTMO00732 or RTMO05095 or RTMO01098

33. ATP:GDP phosphotransferase, EC 2.7.4.6
   ATP + GDP <-> GTP + ADP  (cytosol)
   Genes: RTMO05248 or RTMO04294

34. GTP phosphohydrolase, EC 3.6.1.5, 3.6.5.5, 3.6.1.15, 3.6.5.3, 3.6.5.1, 3.6.5.2, 3.6.5.6, 3.6.5.4
   H2O + GTP -> GDP + H+ + Orthophosphate  (cytosol)
   Genes: RTMO05273

35. cytidine-5-monophosphate phosphohydrolase, EC 3.1.3.5, 3.1.3.91
   H2O + CMP -> Cytidine + H+ + Orthophosphate  (cytosol)
   Genes: RTMO03070 or RTMO02081

36. ATP:CMP phosphotransferase, EC 2.7.4.25, 2.7.4.14
   ATP + CMP <-> ADP + CDP  (cytosol)
   Genes: RTMO01021

37. 2-Deoxycytidine diphosphate:oxidized-thioredoxin 2-oxidoreductase, EC 1.17.4.1
   thioredoxin (trdrd_c) + CDP -> thioredoxin (trdox_c) + H2O + dCDP  (cytosol)
   Genes: RTMO04031 or RTMO00041 or RTMO04034 or RTMO00039

38. ATP:dCMP phosphotransferase, EC 2.7.4.13, 2.7.4.14, 2.7.4.25
   dCMP + ATP <-> dCDP + ADP  (cytosol)
   Genes: RTMO01021

39. ATP:dCDP phosphotransferase, EC 2.7.4.6
   ATP + dCDP <-> dCTP + ADP  (cytosol)
   Genes: RTMO05248 or RTMO04294

40. HCO3-:L-glutamine amido-ligase (ADP-forming, carbamate-phosphorylating), EC 6.3.5.5
   H2O + 2 ATP + HCO3- + L-Glutamine -> Carbamoyl phosphate + L-Glutamate + H+ + 2 ADP + Orthophosphate  (cytosol)
   Genes: RTMO04125 or RTMO03815 or RTMO03813 or RTMO04126

41. carbamoyl-phosphate:L-aspartate carbamoyltransferase, EC 2.1.3.2
   Carbamoyl phosphate + L-Aspartate -> N-Carbamoyl-L-aspartate + 2 H+ + Orthophosphate  (cytosol)
   Genes: RTMO04123

42. (S)-dihydroorotate amidohydrolase, EC 3.5.2.3
   N-Carbamoyl-L-aspartate + H+ <-> H2O + (S)-Dihydroorotate  (cytosol)
   Genes: RTMO04124 or RTMO01702

43. dihydroorotate dehydrogenase, EC 1.3.1.14
   (S)-Dihydroorotate + NAD+ -> Orotate + NADH + H+  (cytosol)
   Genes: RTMO04130 or RTMO04129

44. Orotidine-5-phosphate:diphosphate phospho-alpha-D-ribosyl-transferase, EC 2.4.2.10
   5-Phospho-alpha-D-ribose 1-diphosphate + Orotate <-> Pyrophosphate + Orotidine + H+  (cytosol)
   Genes: RTMO04132

45. orotidine-5-phosphate carboxy-lyase (UMP-forming), EC 4.1.1.23
   Orotidine + H+ -> CO2 + UMP  (cytosol)
   Genes: RTMO04131

46. inosine 5-monophosphate phosphohydrolase, EC 3.1.3.5, 3.1.3.99
   H2O + IMP -> Inosine + H+ + Orthophosphate  (cytosol)
   Genes: RTMO02081 or RTMO03070

47. guanosine 5-monophosphate phosphohydrolase, EC 3.1.3.5
   H2O + GMP -> Guanosine + H+ + Orthophosphate  (cytosol)
   Genes: RTMO03070 or RTMO02081

48. 2-deoxyguanosine 5-monophosphate phosphohydrolase, EC 3.1.3.5, 3.1.3.89
   H2O + dGMP -> Deoxyguanosine + H+ + Orthophosphate  (cytosol)
   Genes: RTMO02081 or RTMO03070

49. 2-Deoxyadenosine 5-diphosphate:oxidized-thioredoxin 2-oxidoreductase, EC 1.17.4.1
   thioredoxin (trdrd_c) + H+ + ADP -> thioredoxin (trdox_c) + H2O + dADP  (cytosol)
   Genes: RTMO00039 or RTMO04034 or RTMO04031 or RTMO00041

50. ATP:dADP phosphotransferase, EC 2.7.4.6
   dADP + ATP <-> dATP + ADP  (cytosol)
   Genes: RTMO04294 or RTMO05248

51. 2-Deoxyguanosine 5-diphosphate:oxidized-thioredoxin 2-oxidoreductase, EC 1.17.4.1
   thioredoxin (trdrd_c) + GDP -> thioredoxin (trdox_c) + H2O + dGDP  (cytosol)
   Genes: RTMO04034 or RTMO04031 or RTMO00041 or RTMO00039

52. ATP:dGDP phosphotransferase, EC 2.7.4.6
   ATP + dGDP <-> dGTP + ADP  (cytosol)
   Genes: RTMO04294 or RTMO05248

53. 2-deoxyadenosine 5-monophosphate phosphohydrolase, EC 3.1.3.5, 3.1.3.89
   H2O + dAMP -> Deoxyadenosine + H+ + Orthophosphate  (cytosol)
   Genes: RTMO03070 or RTMO02081

54. nicotinamide ribonucleotide phosphohydrolase, EC 3.1.3.5, 3.1.3.-
   H2O + Nicotinamide -> H+ + N-Ribosylnicotinamide + Orthophosphate  (cytosol)
   Genes: RTMO03070 or RTMO02081

55. xanthosine 5-phosphate phosphohydrolase, EC 3.1.3.5
   H2O + Xanthosine (xmp_c) -> Xanthosine (xtsn_c) + H+ + Orthophosphate  (cytosol)
   Genes: RTMO03070 or RTMO02081

56. Deamino-NAD+ nucleotidohydrolase, EC 3.6.1.9, 3.6.1.22
   H2O + Deamino-NAD+ -> AMP + Nicotinate ribonucleotide + H+  (cytosol)
   Genes: RTMO03749

57. nicotinate D-ribonucleotide phosphohydrolase, EC 3.1.3.5, 3.1.3.-
   H2O + Nicotinate ribonucleotide -> Nicotinate (nicrns_c) + H+ + Orthophosphate  (cytosol)
   Genes: RTMO02081 or RTMO03070

58. Ribonucleoside-diphosphate reductase (UDP), EC 1.17.4.1
   thioredoxin (trdrd_c) + UDP -> thioredoxin (trdox_c) + H2O + dUDP  (cytosol)
   Genes: RTMO06045

59. ATP:dUMP phosphotransferase, EC 2.7.4.4, 2.7.4.9
   ATP + dUMP <-> dUDP + ADP  (cytosol)
   Genes: RTMO00981 or RTMO00980 or RTMO02920

60. ATP:dUDP phosphotransferase, EC 2.7.4.6
   ATP + dUDP <-> dUTP + ADP  (cytosol)
   Genes: RTMO05248 or RTMO04294

61. ATP:thymidine 5-phosphotransferase, EC 2.7.1.21, 2.7.1.145
   Thymidine + ATP -> dTMP + ADP  (cytosol)
   Genes: RTMO02346

62. thymidylate 5-phosphohydrolase, EC 3.1.3.35, 3.1.3.89, 3.1.3.5
   H2O + dTMP -> Thymidine + H+ + Orthophosphate  (cytosol)
   Genes: RTMO03070 or RTMO02081

63. ATP:dTMP phosphotransferase, EC 2.7.4.13, 2.7.4.12, 2.7.4.9
   ATP + dTMP <-> dTDP + ADP  (cytosol)
   Genes: RTMO00981 or RTMO00980 or RTMO02920

64. ATP:dTDP phosphotransferase, EC 2.7.4.6
   ATP + dTDP <-> dTTP + ADP  (cytosol)
   Genes: RTMO04294 or RTMO05248

65. 2-deoxycytidine 5-monophosphate phosphohydrolase, EC 3.1.3.5, 3.1.3.89
   H2O + dCMP -> Deoxycytidine + H+ + Orthophosphate  (cytosol)
   Genes: RTMO03070 or RTMO02081

66. ATP:deoxycitidine 5-phosphotransferase, EC 2.7.1.74, 2.7.1.145
   ATP + Deoxycytidine -> dCMP + ADP  (cytosol)
   Genes: RTMO02909

67. dCMP aminohydrolase, EC 3.5.4.12
   H2O + dCMP + H+ -> Ammonium + dUMP  (cytosol)
   Genes: RTMO12345

68. 5,10-Methylenetetrahydrofolate:dUMP C-methyltransferase, EC 2.1.1.45
   5,10-Methylenetetrahydrofolate + dUMP -> dTMP + Dihydrofolate  (cytosol)
   Genes: RTMO02101

69. 2-deoxyuridine 5-monophosphate phosphohydrolase, EC 3.1.3.5, 3.1.3.89
   H2O + dUMP -> Deoxyuridine + H+ + Orthophosphate  (cytosol)
   Genes: RTMO03070 or RTMO02081

70. ATP:deoxyuridine 5-phosphotransferase, EC 2.7.1.145, 2.7.1.21
   ATP + Deoxyuridine -> dUMP + ADP  (cytosol)
   Genes: RTMO02346

71. deoxycytidine aminohydrolase, EC 3.5.4.5
   H2O + Deoxycytidine + H+ -> Ammonium + Deoxyuridine  (cytosol)
   Genes: RTMO04889

Genes: RTMO04294, RTMO05248, RTMO01021, RTMO04555, RTMO02081, RTMO03070, RTMO02909, RTMO05273, RTMO04933, RTMO04823, RTMO04125, RTMO03815, RTMO03813, RTMO04126, RTMO01367, RTMO04131, RTMO00190, RTMO04595, RTMO01370, RTMO01509, RTMO01368, RTMO01510, RTMO04596, RTMO02707, RTMO05259, RTMO03853, RTMO04542, RTMO05753, RTMO01061, RTMO04123, RTMO00732, RTMO01098, RTMO02346, RTMO12345, RTMO04130, RTMO04129, RTMO04132, RTMO04889, RTMO04124, RTMO01702, RTMO00039, RTMO04034, RTMO04031, RTMO00041, RTMO00981, RTMO00980, RTMO02920, RTMO02101, RTMO01371, RTMO01096, RTMO05095, RTMO03749, RTMO06045

Subsystem: 00240 - Pyrimidine metabolism